MNXR201894: reaction in the MetaNetX namespace

Reaction: thiamine diphosphate (MNXM256) [side 1] + thiamine phosphate (MNXM662) [side 2] = thiamine diphosphate (MNXM256) [side 2] + thiamine phosphate (MNXM662) [side 1]
Mass and charge balanced. Transport between compartments.

The same reaction in each source database:
- Rhea 73383: thiamine phosphate(out) + thiamine diphosphate(in) = thiamine phosphate(in) + thiamine diphosphate(out)
